A KEGG ortholog group

Pathways:
Cytokine-cytokine receptor interaction (map04060)
Chemokine signaling pathway (map04062)

Functional classification:
KEGG Orthology (KO) > Brite Hierarchies > Protein families: signaling and cellular processes > Cytokines and neuropeptides
Cytokines and neuropeptides > Cytokines > Chemokines

The ortholog described above: C-X-C motif chemokine 15
KEGG ortholog K10034
Symbol: CXCL15

Genes in model organisms:
Mus musculus (house mouse): Cxcl15

References:
Rossi DL et al. Lungkine, a novel CXC chemokine, specifically expressed by lung bronchoepithelial cells. J Immunol 162:5490-7 (1999)
